Reaction: CTP (MNXM1103718) + 1-(9Z)-octadecenoyl-2-hexadecanoyl-sn-glycero-3-phosphate (MNXM66662) = diphosphate (MNXM11) + CDP-1-18:1(9Z)-2-16:0-glycerol (MNXM497045)
Not balanced or not checked.
Compounds:
- CTP (MNXM1103718; chebi:37563), C9H12N3O14P3, charge -4, SMILES NC1=NC(=O)N([C@@H]2O[C@H](COP(=O)([O-])OP(=O)([O-])OP(=O)([O-])[O-])[C@@H](O)[C@H]2O)C=C1
- 1-(9Z)-octadecenoyl-2-hexadecanoyl-sn-glycero-3-phosphate (MNXM66662; chebi:74551), C37H69O8P, charge -2, SMILES CCCCCCCC/C=C\CCCCCCCC(=O)OC[C@H](COP(=O)([O-])[O-])OC(=O)CCCCCCCCCCCCCCC
- diphosphate (MNXM11; chebi:33019), HO7P2, charge -3, SMILES [H]OP(=O)([O-])OP(=O)([O-])[O-]
- CDP-1-18:1(9Z)-2-16:0-glycerol (MNXM497045; seedM:cpd29078)

The same reaction in each source database:
- ModelSEED: CTP + 1-(9Z-octadecenoyl)-2-hexadecanoyl-sn-glycero-3-phosphate = PPi + CDP-1-18:1(9Z)-2-16:0-glycerol

Names: RXNQT-4389.d; phosphatidate cytidylyltransferase
EC numbers: 2.7.7.41 (phosphatidate cytidylyltransferase)
Source identifiers: ModelSEED rxn27745
MetaNetX MNXR178120
